# κM-conotoxin RIIIK
Type: peptide

Targets:
1. Kv1.2 [Kcna2] (channel blocker; pIC50 6.5; rat; PMID 15208025)
2. Kv1.2 [KCNA2] (channel blocker; pIC50 6.6; human; PMID 15208025)